# ZHONG_TETRAPYRROLE_WT/EIN3EIL1-MUTANT-SEEDLING_DN

Organism: Arabidopsis thaliana
Source: PlantGSEA

Down-regulated tetrapyrrole biosynthesis regulatory genes�� expression in WT and EIN3EIL1 mutant seedlings (Table S2 PubmedID:19948955)

Genes (14):
- AT4G18490 (uncharacterized protein)
- CH1 (Pheophorbide a oxygenase family protein with Rieske 2Fe-2S domain-containing protein)
- FC1 (ferrochelatase 1)
- FC2 (LAMMER-type protein kinase AFC2)
- FLU (Tetratricopeptide repeat (TPR)-like superfamily protein)
- GSA1 (glutamate-1-semialdehyde-2,1-aminomutase)
- GUN4 (protein GENOMES UNCOUPLED 4)
- GUN5 (magnesium-chelatase subunit chlH, chloroplast, putative / Mg-protoporphyrin IX chelatase, putative (CHLH))
- HEMA3 (Glutamyl-tRNA reductase family protein)
- HEMD (uroporphyrinogen-III synthase family protein)
- hemf2 (Coproporphyrinogen III oxidase)
- POR C (protochlorophyllide oxidoreductase C)
- TED4 (Plant heme oxygenase (decyclizing) family protein)
- UPM1 (urophorphyrin methylase 1)

Collection: Literature
